KLF4, a Key Regulator of a Transitive Triplet, Acts on the TGFB Signaling Pathway and Contributes to High-Altitude Adaptation of Tibetan Pigs
KLF4, a Key Regulator of a Transitive Triplet, Acts on the TGF-β Signaling Pathway and Contributes to High-Altitude Adaptation of Tibetan Pigs. Tao Wang, et al. Front Genet. 2021;12:628192. PMC8082500, F7

The “KLF4–EGR1–BCL6B” complex and their regulated genes in Tibetan pig lung tissues. The complex formed by KLF4–EGR1–BCL6B regulates the EPAS1, SMAD6, SMAD7, KDR, ATOH8, and CCN1 genes and mediates the TGF-β and PI3K-Akt signaling pathways by regulating SMAD6, SMAD7, and KDR genes, respectively. The green edge in the figure represents regulation, and the red edge represents inhibition.

Automatic matches of the figure's words to Homo sapiens gene names (unchecked): SMAD4, SMAD2, SMAD3, SMAD6, SMAD7, ATOH8, BCL6B, KLF4, EPAS1, CCN1, EGR1, MMP23B, KDR
Automatic matches of the figure's words to Mus musculus gene names (unchecked): Smad4, Smad2, Smad3, Smad6, Smad7, Atoh8, Bcl6b, Klf4, Epas1, Ccn1, Egr1, Kdr
